Mina: innate immunity interactions
Curated in InnateDB. Organism: Mus musculus.

- Sp1 physically associates with Mina promoter (physical association; Mina DNA). chromatin immunoprecipitation assay, T cell, T-cell lymphoma cell, PMID 24324617
- Sp3 physically associates with Mina promoter (physical association; Mina DNA). chromatin immunoprecipitation assay, T cell, T-cell lymphoma cell, PMID 24324617